Reaction: PMF [side 1] + taurine [side 1] = PMF [side 2] + taurine [side 2]
Mass and charge balanced. Transport between compartments.

The same reaction in each source database:
- BiGG: H+ [cytosol] + Taurine C2H7NO3S [cytosol] = H+ [extracellular] + Taurine C2H7NO3S [extracellular]
- Rhea: taurine(in) + H(+)(in) = taurine(out) + H(+)(out)
- ModelSEED: H+ [outside] + Taurine [outside] = H+ [inside] + Taurine [inside]
- VMH: h [extracellular] + Taurine [extracellular] => h [cytosol] + Taurine [cytosol]

Names: Transport of taurine into the intestinal cells by PAT1; Taurine transport via proton symport

Source identifiers: BiGG TAUPAT1c, Rhea 76259, ModelSEED rxn12554, VMH TAUPAT1c
MetaNetX MNXR104731
